POTEI (Homo sapiens): relations recorded in Comparative Toxicogenomics Database

POTEI is affected by (-)-epigallocatechin 3-gallate [PMID 31195006]; 2-palmitoylglycerol [PMID 37199045]; Lactic Acid [PMID 30851411]; N-methyl-4-phenylpyridinium [PMID 24675778]; caffeine [PMID 31195006]; coumarin [PMID 35688186]; dioxygen [PMID 26516004]; dopamine [PMID 24675778]; retinoid [PMID 28886987].